FYV7 (SGD:S000004058)
Organism: Saccharomyces cerevisiae S288C
Type: Gene Ontology causal activity model

Annotated activities:
- FYV7 has no recorded molecular function [no data found: GO_REF:0000015]
- FYV7 acts in maturation of SSU-rRNA from tricistronic rRNA transcript (SSU-rRNA, 5.8S rRNA, LSU-rRNA) [mutant phenotype: PMID 12837249]
Other statements:
- FYV7 (located in nucleolus) [high throughput direct assay: PMID 14562095]
- FYV7 (located in nucleus) [high throughput direct assay: PMID 14562095]